Kinetic measurements of one enzymatic reaction
Streptococcus pyogenes: streptopain (EC 3.4.22.10), speB (P0C0J0). Source: Substrate specificity of the streptococcal cysteine protease (PMID 11553627).
  forward direction
  values for wildtype, pH 7.0: kcat/Km(2-Aminobenzoyl-QIKEN-3-nitrotyrosine) 7.3e+04 M^-1 s^-1

Reaction: 2-Aminobenzoyl-QIKEN-3-nitrotyrosine + H2O <-> 2-Aminobenzoyl-QIK + EN-3-nitrotyrosine (SABIO-RK)